Gata3 (GATA binding protein 3)
Mus musculus, PhosphoSitePlus regulatory sites

Protein type: Transcription factor
UniProt: P23772

Modified sites with a known effect (2):
- T155 phosphorylation: HLFTFPPtPPKDVSP | function: protein degradation | note: phosphorylated during  G2/M phase | PMID 24820417
- S308 phosphorylation: IKPKRRLsAARRAGT | process: cell growth, induced | other binding: DNA (induced) | note: binds to Il-5, IL-13 promoters, production of IL-5 and IL-13 | PMID 23851685
